Interleukin-5 (IL5, UniProt P05113)

Organism: Homo sapiens
Copies in the complex: 2

Function:
Factor that induces terminal differentiation of late- developing B-cells to immunoglobulin secreting cells